Vellosimine (cpd08445) in ModelSEED biochemistry

formula C19H20N2O, charge 0, mass 292.0; SMILES C/C=C1/CN2[C@H]3C[C@@H]1[C@@H](C=O)[C@@H]2Cc1c3[nH]c2ccccc12; InChIKey MHASSCPGKAMILD-VICVVEARSA-N

Synonyms: (+)-vellosimine; 16-episarpagan-17-al; sarpagan-17-al

KEGG C11634; MetaCyc VELLOSIMINE; ChEBI 16425, 18057

Formed in:
- 16-Epivellosimine <=> Vellosimine (rxn04059)
- NADP + Sarpagan-17-ol <=> NADPH + H+ + Vellosimine (rxn04060, EC 1.1.1.273)
- H2O + Polyneuridine aldehyde <=> CO2 + Methanol + Vellosimine (rxn49145)
- NADP + 10-deoxysarpagine <=> NADPH + H+ + Vellosimine (rxn49324)
Consumed in:
- Acetyl-CoA + Vellosimine <=> CoA + Vinorine (rxn49589)